MNXR197695: beta-D-GlcNAc-(1->4)-Mur2Ac(oyl-L-Ala-gamma-D-Glu-L-Lys-D-Ala-D-Ala)-diphospho-ditrans,octacis-undecaprenol:L-glutamine amidoligase (ADP-forming)

Reaction: [GlcNAc-(1->4)-Mur2Ac(oyl-L-Ala-gamma-D-Glu-L-Lys-D-Ala-D-Ala)]n-diphospho-ditrans,octacis-undecaprenol + H(+) + ATP + NH4(+) = Undecaprenyl-diphospho-N-acetylmuramoyl-(N-acetylglucosamine)-L-alanyl-D-isoglutaminyl-L-lysyl-D-alanyl-D-alanine + ADP + phosphate
Mass and charge balanced.
Compounds:
- [GlcNAc-(1->4)-Mur2Ac(oyl-L-Ala-gamma-D-Glu-L-Lys-D-Ala-D-Ala)]n-diphospho-ditrans,octacis-undecaprenol (MNXM1368193; chebi:78435), C94H153N8O26P2, charge -3, SMILES CC(=O)N[C@H]1[C@H](O[C@H]2[C@H](O[C@H](C)C(=O)N[C@@H](C)C(=O)N[C@H](CCC(=O)N[C@@H](CCCC[NH3+])C(=O)N[C@H](C)C(=O)N[C@H](C)C(=O)[O-])C(=O)[O-])[C@@H](NC(C)=O)[C@@H](OP(=O)([O-])OP(=O)([O-])OC/C=C(/C)CC/C=C(/C)CC/C=C(/C)CC/C=C(/C)CC/C=C(/C)CC/C=C(/C)CC/C=C(/C)CC/C=C(/C)CC/C=C(\C)CC/C=C(\C)CCC=C(C)C)O[C@@H]2CO)O[C@H](CO)[C@@H](O)[C@@H]1O
- H(+) (MNXM1; mnx:PROTON), H, charge 1, SMILES [H+]
- ATP (MNXM3; chebi:30616), C10H12N5O13P3, charge -4, SMILES NC1=NC=NC2=C1N=CN2[C@@H]1O[C@H](COP(=O)([O-])OP(=O)([O-])OP(=O)([O-])[O-])[C@@H](O)[C@H]1O
- NH4(+) (MNXM729302; chebi:28938), H4N, charge 1, SMILES [H][N+]([H])([H])[H]
- Undecaprenyl-diphospho-N-acetylmuramoyl-(N-acetylglucosamine)-L-alanyl-D-isoglutaminyl-L-lysyl-D-alanyl-D-alanine (MNXM1371525; keggC:C05894), C94H157N9O25P2, charge 0, SMILES CC(=O)N[C@H]1[C@H](O[C@H]2[C@H](O[C@H](C)C(=O)N[C@@H](C)C(=O)N[C@H](CCC(=O)N[C@@H](CCCCN)C(=O)N[C@H](C)C(=O)N[C@H](C)C(=O)O)C(N)=O)[C@@H](NC(C)=O)[C@@H](OP(=O)(O)OP(=O)(O)OC/C=C(/C)CC/C=C(/C)CC/C=C(/C)CC/C=C(/C)CC/C=C(/C)CC/C=C(/C)CC/C=C(/C)CC/C=C(/C)CC/C=C(\C)CC/C=C(\C)CCC=C(C)C)O[C@@H]2CO)O[C@H](CO)[C@@H](O)[C@@H]1O
- ADP (MNXM40333; chebi:456216), C10H12N5O10P2, charge -3, SMILES NC1=NC=NC2=C1N=CN2[C@@H]1O[C@H](COP(=O)([O-])OP(=O)([O-])[O-])[C@@H](O)[C@H]1O
- phosphate (MNXM9; chebi:43474), HO4P, charge -2, SMILES [H]OP(=O)([O-])[O-]
EC numbers: 6.3.5.13 (lipid II isoglutaminyl synthase (glutamine-hydrolyzing))

The same reaction in each source database:
- KEGG R05030 (beta-D-GlcNAc-(1->4)-Mur2Ac(oyl-L-Ala-gamma-D-Glu-L-Lys-D-Ala-D-Ala)-diphospho-ditrans,octacis-undecaprenol:L-glutamine amidoligase (ADP-forming)): ATP + Undecaprenyl-diphospho-N-acetylmuramoyl-(N-acetylglucosamine)-L-alanyl-gamma-D-glutamyl-L-lysyl-D-alanyl-D-alanine + Ammonia <=> ADP + Orthophosphate + Undecaprenyl-diphospho-N-acetylmuramoyl-(N-acetylglucosamine)-L-alanyl-D-isoglutaminyl-L-lysyl-D-alanyl-D-alanine
